ergotamine biosynthesis

Organisms with evidence: Claviceps purpurea, Epichloe festucae
Source: MetaCyc
The source copy stores no step order; order and directions below are inferred from shared metabolites.

Identifier: PWY-6495
Pathway class: Indole Alkaloid Biosynthesis; Toxin Biosynthesis
Part of: superpathway of ergotamine biosynthesis
Expected taxonomic range: Clavicipitaceae
References: PMID 19672909, 21494745

Summary:
Ergot alkaloids are a complex family of indole derivatives with diverse structures and biological activities. They are toxins produced by some fungi from the families Clavicipitaceae, Trichocomaceae and Arthrodermataceae. Some of these compounds and their semi-synthetic derivatives are important drugs in modern medicine, such as ergotamine and dihydroergotamine, which are used for the treatment of migraines. Ergotamine, along with ergometrine, have also been used for a very long time as uterine contracting agents following childbirth.

Ergotamine is the major alkaloid produced by Claviceps purpurea and related species.

The early part of the pathway is common to all three families and ends with chanoclavine-I aldehyde (see chanoclavine I aldehyde biosynthesis). This compound is an important branching point, and is converted to different products within the different fungal families. Within the Clavicipitaceae, such as Claviceps fusiformis, an enzyme encoded by easG converts chanoclavine-I aldehyde to agroclavine [PMID 21494745], which is then converted to assorted amides and peptides of lysergate, known as ergoamides and ergopeptines, respectively. The potent synthetic hallucinogen lysergic acid diethylamide (LSD) is a diethylamide of this intermediate.

A biosynthetic gene cluster involved in ergot alkaloids biosynthesis has been identified in Claviceps purpurea. While not all steps have been associated with an enzyme, the cloA gene was shown to encode a cytochrome P-450 enzyme that catalyzes the formation of paspalate from elymoclavine, while ps1 and ps2 encode two non-ribosomal peptide synthases that form the subunits of a very large complex that catalyzes the addition of a tripeptidide tail to the lysergic moiety [PMID 19672909].

Reaction steps:
1. chanoclavine-I aldehyde => 6,8-dimethyl-6,7,8,9-tetradehydroergoline + H2O (RXN-13469; spontaneous)
2. 6,8-dimethyl-6,7,8,9-tetradehydroergoline + NADPH + H+ => agroclavine + NADP+ (EC 1.5.1.46; RXN-11390)
   enzyme: agroclavine dehydrogenase, gene not recorded
   enzyme: agroclavine dehydrogenase [Claviceps purpurea], encoded by easG
3. agroclavine + oxygen + NADPH + H+ => elymoclavine + NADP+ + H2O (EC 1.14.13.-; RXN-11411)
   enzyme: argoclavine monooxygenase, gene not recorded
4. elymoclavine + oxygen + NADPH + H+ => elymoclavine aldehyde + 2 H2O + NADP+ (EC 1.14.13.-; RXN-13483)
   enzyme: elymoclavine monooxygenase, gene not recorded
   enzyme: elmoclavine monooxygenase [Claviceps purpurea], encoded by cloA (Q2PBY6)
   enzyme: elmoclavine monooxygenase [Epichloe festucae], encoded by cloA
5. elymoclavine aldehyde + oxygen + NADPH => paspalate + H2O + NADP+ (EC 1.14.13.-; RXN-11394)
   enzyme: elmoclavine aldehyde monooxygenase [Claviceps purpurea], encoded by cloA (Q2PBY6)
   enzyme: elymoclavine aldehyde monooxygenase, gene not recorded (protein elymoclavine monooxygenase)
   enzyme: elmoclavine aldehyde monooxygenase [Epichloe festucae], encoded by cloA
6. paspalate => lysergate (EC 5.3.3.-; RXN-11395)
   enzyme: paspalate isomerase, gene not recorded
7. lysergate + L-alanine + L-phenylalanine + L-proline + H+ + an oxidized unknown electron carrier => ergotamine + 3 H2O + a reduced unknown electron carrier (RXN-11399)
   enzyme: D-lysergyl-peptide synthetase [Claviceps purpurea], encoded by ps2 (Q8J0L6) + ps1 (O94205)

Genes (4): easG, cloA, ps2, ps1
